beta-D-Gal-(1->4)-alpha-D-GlcNAc-diphospho-ditrans,octacis-undecaprenol
KEGG compound C20618

## Properties
Formula: C69H115NO17P2
Exact mass: 1291.7640
Mol weight: 1292.59

## Reactions
UDP-alpha-D-galactose + N-Acetyl-D-glucosaminyldiphosphoundecaprenol <=> UDP + beta-D-Gal-(1->4)-alpha-D-GlcNAc-diphospho-ditrans,octacis-undecaprenol (R10433, EC 2.4.1.304)

## Classification
Lipids > PR  Prenol lipids > PR03 Polyprenols > PR0303 Bactoprenol diphosphates

## Cross-references
PubChem: 172232342
